MNXR123277: RXN0-6256.c

Reaction: 2 mercaptoethanol (MNXM1093356) + glutathione disulfide (MNXM1371191) = 2,2'-dithiodiethanol (MNXM14109) + 2 glutathione (MNXM490899)
Mass and charge balanced.
Compounds:
- mercaptoethanol (MNXM1093356; chebi:41218), C2H6OS, charge 0, SMILES OCCS
- glutathione disulfide (MNXM1371191; chebi:58297), C20H30N6O12S2, charge -2, SMILES [NH3+][C@@H](CCC(=O)N[C@@H](CSSC[C@H](NC(=O)CC[C@H]([NH3+])C(=O)[O-])C(=O)NCC(=O)[O-])C(=O)NCC(=O)[O-])C(=O)[O-]
- 2,2'-dithiodiethanol (MNXM14109; chebi:43136), C4H10O2S2, charge 0, SMILES OCCSSCCO
- glutathione (MNXM490899; chebi:57925), C10H16N3O6S, charge -1, SMILES [NH3+][C@@H](CCC(=O)N[C@@H](CS)C(=O)NCC(=O)[O-])C(=O)[O-]
EC numbers: 1.8.4; 1.8.4.2 (protein-disulfide reductase (glutathione)); 2.5.1.18 (glutathione transferase)

The same reaction in each source database:
- MetaCyc RXN0-6256: 2-hydroxyethyldisulfide + 2 glutathione => 2 2-sulfanylethan-1-ol + glutathione disulfide
- SABIO-RK 10291: 2 Reduced glutathione + Hydroxyethyl disulfide = Oxidized glutathione + 2 2-Mercaptoethanol
- ModelSEED rxn26362 (RXN0-6256.c): 2 GSH + 2-hydroxyethyldisulfide = Oxidized glutathione + 2 Thioglycol
